Relations of Homo sapiens EPB41L4A-AS1 in Comparative Toxicogenomics Database, through Pathway Commons
This database curates links between chemicals and genes. Its gene-to-gene pairs are inferred by rule, often only because both genes are linked to the same chemical, so the cited papers may not show a direct effect.

EPB41L4A-AS1 has its expression controlled by PIK3CA [PMID 20453058].
EPB41L4A-AS1 has its state changed by AQP7 [PMID 11972053, 32406909]; AQP9 [PMID 11972053, 19341753, 32406909]; AS3MT [PMID 28537708, 32406909]; CTSL [PMID 23968587, 32406909]; GSTO1 [PMID 16930657, 32406909]; PNP [PMID 12928150, 19248796, 32406909]; SLCO1B1 [PMID 16479312, 32406909].
EPB41L4A-AS1 is affected by (-)-epigallocatechin 3-gallate [PMID 22079256]; 2,2',4,4'-Tetrabromodiphenyl ether [PMID 19095052]; CGP 52608 [PMID 28238834]; Copper [PMID 20971185]; Lactic Acid [PMID 30851411]; N,N-diethyl-m-toluamide [PMID 28991164]; Resveratrol [PMID 23557933]; all-trans-retinoic acid [PMID 21934132]; aristolochic acid A [PMID 33212167]; arsenite(3-) [PMID 32406909]; butan-1-ol [PMID 29432896]; carbamazepine [PMID 25979313]; chloropicrin [PMID 26352163]; copper(II) sulfate [PMID 19549813]; cyclosporin A [PMID 20106945, 27989131]; dexamethasone [PMID 25047013]; dicrotophos [PMID 28302478]; ethanol [PMID 29432896]; fipronil [PMID 28991164]; hydrogen peroxide [PMID 20044591]; menadione [PMID 20044591]; methylmercury chloride [PMID 28001369]; paracetamol [PMID 21420995]; perfluorononanoic acid [PMID 32588087]; potassium chromate [PMID 22079256].
EPB41L4A-AS1 is affected by quercetin [PMID 21632981]; sodium arsenite [PMID 28595984, 34032870]; temozolomide [PMID 31758290]; thapsigargin [PMID 22378314, 29453283]; tunicamycin [PMID 22378314, 29453283]; valproic acid [PMID 23179753, 25192806, 25979313, 27188386, 29154799, 37505509].
EPB41L4A-AS1 is in a complex with G3BP1; RORA.